Thyroxine biosynthesis
Signed pathway graph from Reactome. Organism: Homo sapiens.

H+ activates or gives rise to (+) DPN; L-Tyrosine; I-; L-Diiodotyrosine; H2O; TPN; I2
TPNH activates or gives rise to (+) DPN; L-Tyrosine; I-; L-Diiodotyrosine; H2O; TPN; I2
Thyroid peroxidase activates or gives rise to (+) L-Diiodotyrosine; 3-Iodo-L-tyrosine; I2; L-Thyroxine; 3,3',5'-Triiodothyronine
H2O2 activates or gives rise to (+) L-Diiodotyrosine; H2O; TPN; I2
O2 activates or gives rise to (+) L-Tyrosine; TPN; H2O; I-
DEHAL1 (FMN cofactor) activates or gives rise to (+) I-
SLC5A5 activates or gives rise to (+) I-
I2 activates or gives rise to (+) TPN; H2O; L-Diiodotyrosine; I-; 3-Iodo-L-tyrosine
L-Diiodotyrosine activates or gives rise to (+) H2O; DPN; L-Tyrosine; I-; L-Thyroxine; 3,3',5'-Triiodothyronine
3-Iodo-L-tyrosine activates or gives rise to (+) L-Tyrosine; TPN; H2O; I-; 3,3',5'-Triiodothyronine
L-Tyrosine activates or gives rise to (+) TPN; H2O; L-Diiodotyrosine; I-; 3-Iodo-L-tyrosine
I- activates or gives rise to (+) H2O; TPN; I2; Na+
Na+ activates or gives rise to (+) Na+; I-

Genes (1): SLC5A5